Organism: Mus musculus
Source: miRTarBase
Content: experimentally tested microRNA to target interactions; genes are those of the organism named

Weak evidence from HITS-CLIP聽, PMID 24038734 (1):
- Map4 (microtubule-associated protein 4)

microRNA: hsa-miR-6834-3p
